Pathway: pentose phosphate pathway
Organism: Zea mays (Maize)

Class: Carbohydrate degradation

Member: Transketolase, chloroplastic, UniProt Q7SIC9, EC 2.2.1.1
  D-sedoheptulose 7-phosphate + D-glyceraldehyde 3-phosphate = aldehydo-D-ribose 5-phosphate + D-xylulose 5-phosphate [RHEA:10508] PMID:12913150, PMID:36807428
  Cofactors: Mg(2+), Ca(2+), Mn(2+), Co(2+), thiamine diphosphate
  Regulation: Inhibited by cornexistin.
  Location: Plastid, chloroplast thylakoid membrane
  Function: Catalyzes the transfer of a two-carbon ketol group from a ketose donor to an aldose acceptor, via a covalent intermediate with the cofactor thiamine pyrophosphate (PubMed:12913150, PubMed:36807428). Thus, catalyzes the reversible transfer of a two-carbon ketol group from fructose-6-phosphate or sedoheptulose-7-phosphate to glyceraldehyde-3-phosphate to yield xylulose-5-phosphate and erythrose-4-phosphate or ribose-5-phosphate, respectively (PubMed:12913150, PubMed:36807428).
  Evidence for the pathway: curator inference

Sub-pathway: D-ribulose 5-phosphate from D-glucose 6-phosphate (oxidative stage)
Step 1 of 3: Glucose-6-phosphate 1-dehydrogenase, cytoplasmic isoform, UniProt P80619, EC 1.1.1.49
  D-glucose 6-phosphate + NADP(+) = 6-phospho-D-glucono-1,5-lactone + NADPH + H(+) [RHEA:15841]
  Location: Cytoplasm
  Function: Catalyzes the rate-limiting step of the oxidative pentose-phosphate pathway, which represents a route for the dissimilation of carbohydrates besides glycolysis. The main function of this enzyme is to provide reducing power (NADPH) and pentose phosphates for fatty acid and nucleic acid synthesis (By similarity).
  Evidence for the pathway: curator inference
